A biochemical reaction

Equation
L-Aspartate + 3 NADPH + 3 H+ + 3 Oxygen <=> (2S)-2-Nitrobutanedioate + 3 NADP+ + 4 H2O

Compounds
H2O (C00001, H2O)
NADPH (C00005, C21H30N7O17P3)
NADP+ (C00006, C21H29N7O17P3)
Oxygen (C00007, O2)
L-Aspartate (C00049, C4H7NO4)
H+ (C00080, H)
(2S)-2-Nitrobutanedioate (C22388, C4H5NO6)

Pathways
Biosynthesis of various antibiotics (map00998)
Metabolic pathways (map01100)
Biosynthesis of secondary metabolites (map01110)

Modules
Cremeomycin biosynthesis, aspartate/3,4-AHBA => cremeomycin (M00951)

This reaction is L-aspartate,NADPH:oxygen oxidoreductase [(2S)-2-nitrobutanedioate-forming].
KEGG reaction R12907

Enzymes
L-aspartate N-monooxygenase (nitrosuccinate-forming) (EC 1.14.13.248)

Orthologs
L-aspartate N-monooxygenase (nitrosuccinate-forming) (creE, K25562)

Comment
four-step reaction (see R12908+R12909+R12910+R12911)

Cross-references
RHEA: 69011
